Age-related macular degeneration
Organism: Homo sapiens
Source: UniProt keyword, keyword

Members (16):
- ABCA4, ARMS2, C2, C3, C9, CFB, CFH, CFI, CST3, CX3CR1, ERCC6, FBLN5, HMCN1, HTRA1, RAX2, TLR4